Regulator: N-acetyl-L-aspartate(2-)
Type: small molecule
Organism: Homo sapiens
Identifier: CHEBI:16953

Targets:
- N-acetyl-L-aspartate(2-) (small molecule) up-regulates the quantity of L-aspartate(1-) (small molecule) as its precursor. PMID 17194761
- N-acetyl-L-aspartate(2-) (small molecule) up-regulates the quantity of acetic acid (small molecule) as its precursor. PMID 17194761